Reaction: Isonicotinic acid + Glycine <=> Isonicotinylglycine
KEGG reaction R08252

## Equation
Isonicotinic acid + Glycine <=> Isonicotinylglycine

## Compounds
* Glycine (C00037, C2H5NO2)
* Isonicotinic acid (C07446, C6H5NO2)
* Isonicotinylglycine (C16623, C8H8N2O3)

## Substrate-product pairs
* Glycine / Isonicotinylglycine (RC00096)
* Isonicotinic acid / Isonicotinylglycine (RC00162)

## Pathways
* Drug metabolism - other enzymes (map00983)

## Comment
* unclear reaction
* possibly similar to R01723 or R01422+R02452
* incomplete reaction (possibly requiring ATP and coenzyme A, and forming isonicotinoyl-CoA intermediate)
